Organism: Chlorobiales
Source: RegPrecise 3
Regulator type: Transcription factor
Regulation mode: repressor (activator)
Genomes: Chlorobium limicola DSM 245 (7 genes); Chlorobium phaeobacteroides DSM 266 (6 genes); Prosthecochloris vibrioformis DSM 265 (7 genes); Prosthecochloris aestuarii DSM 271 (7 genes); Pelodictyon luteolum DSM 273 (7 genes); Pelodictyon phaeoclathratiforme BU-1 (6 genes); Chlorobium phaeobacteroides BS1 (6 genes); Chlorobium chlorochromatii CaD3 (6 genes); Chlorobium ferrooxidans DSM 13031 (6 genes); Chlorobaculum parvum NCIB 8327 (7 genes); Chloroherpeton thalassium ATCC 35110 (6 genes)
Most common sites: TGGATATTTATTCA, TGAATATTTATTCA, TGAATATATATTCA, TGAATTTATTTTCG, GGGTTATATATTCG, TGGATAAATATTCA

Regulated gene orthologs, most conserved first:
- argC (N-acetyl-gamma-glutamyl-phosphate reductase (EC 1.2.1.38)): 11 of 11 genomes (Clim_1245, Cpha266_1320, Cvib_0877, Paes_1076, Plut_1049, Ppha_1383, Cphamn1_1337, Cag_0772, CferDRAFT_1492, Cpar_0991, Ctha_2277)
- argJ (Glutamate N-acetyltransferase (EC 2.3.1.35) / N-acetylglutamate synthase (EC 2.3.1.1)): 11 of 11 genomes (Clim_1246, Cpha266_1321, Cvib_0878, Paes_1075, Plut_1048, Ppha_1382, Cphamn1_1336, Cag_0773, CferDRAFT_1491, Cpar_0990, Ctha_2278)
- argB (Acetylglutamate kinase (EC 2.7.2.8)): 11 of 11 genomes (Clim_1247, Cpha266_1322, Cvib_0879, Paes_1074, Plut_1047, Ppha_1381, Cphamn1_1335, Cag_0774, CferDRAFT_1490, Cpar_0989, Ctha_2279)
- argF (Ornithine carbamoyltransferase (EC 2.1.3.3)): 11 of 11 genomes (Clim_1248, Cpha266_1323, Cvib_0880, Paes_1073, Plut_1046, Ppha_1380, Cphamn1_1334, Cag_0775, CferDRAFT_1489, Cpar_0988, Ctha_2280)
- argR (Arginine metabolism transcriptional regulator ArgR, ArgR family): 11 of 11 genomes (Clim_1249, Cpha266_1324, Cvib_0881, Paes_1072, Plut_1045, Ppha_1379, Cphamn1_1333, Cag_0776, CferDRAFT_1488, Cpar_0987, Ctha_2281)
- argG (Argininosuccinate synthase (EC 6.3.4.5)): 11 of 11 genomes (Clim_1250, Cpha266_1325, Cvib_0882, Paes_1071, Plut_1044, Ppha_1378, Cphamn1_1332, Cag_0777, CferDRAFT_1487, Cpar_0986, Ctha_2282)
- argH (Argininosuccinate lyase (EC 4.3.2.1)): 5 of 11 genomes (Clim_1251, Cvib_0883, Paes_1047, Plut_1043, Cpar_0985)

Regulog: ArgR - Chlorobiales
Biological process: Arginine biosynthesis
Effector: Arginine
Regulator family: ArgR
